8-fluoroidarubicin
Homo sapiens, Comparative Toxicogenomics Database, MeSH C099616

Effects on cell and tissue processes:
- 8-fluoroidarubicin results in increased cell death, in Epidermis, Cell Line, Tumor (PMID 8794900)
- 8-fluoroidarubicin results in increased cell death, in Lung, Cell Line, Tumor (PMID 8794900)
- 8-fluoroidarubicin results in increased cell death, in Ovary, Cell Line, Tumor (PMID 8794900)
